Left side:
- 2-(2-chloro-2,5-dihydro-4-methyl-5-oxofuryl)acetate: CHEBI:231611; formula C7H6ClO4, charge -1; SMILES CC1=CC(Cl)(CC(=O)[O-])OC1=O
Right side:
- (2Z,4E)-4-chloro-2-methylmuconate [4-chloro-2-methyl-cis,cis-muconate]: CHEBI:231610; formula C7H5ClO4, charge -2; SMILES C/C(=C/C(Cl)=C\C(=O)[O-])C(=O)[O-]
- H(+) [hydron]: CHEBI:15378; formula H, charge 1; SMILES [H+]
Reaction SMILES (left to right): CC1=CC(Cl)(CC(=O)[O-])OC1=O>>C/C(=C/C(Cl)=C\C(=O)[O-])C(=O)[O-].[H+]
Status: approved, chemically balanced.

Literature: PMID:15774876

These participants make up RHEA:80715: 2-(2-chloro-2,5-dihydro-4-methyl-5-oxofuryl)acetate = (2Z,4E)-4-chloro-2-methylmuconate + H(+)
Cross-references: MetaCyc RXN-9905
